dehydroprobetaenone I + NADPH + O2 + H(+) = epoxybetaenone + NADP(+) + H2O
Rhea reaction RHEA:61860

Left side:
- dehydroprobetaenone I: CHEBI:145061; formula C21H34O2, charge 0; SMILES CC[C@@H](C)[C@H]1C(C)=C[C@H]2C[C@@H](C)C[C@@H](C)[C@@H]2[C@@]1(C)C(=O)/C=C\O
- NADPH [NADPH(4−)]: CHEBI:57783; formula C21H26N7O17P3, charge -4; SMILES NC(=O)C1=CN([C@@H]2O[C@H](COP(=O)([O-])OP(=O)([O-])OC[C@H]3O[C@@H](n4cnc5c(N)ncnc54)[C@H](OP(=O)([O-])[O-])[C@@H]3O)[C@@H](O)[C@H]2O)C=CC1
- O2 [dioxygen]: CHEBI:15379; formula O2, charge 0; SMILES O=O
- H(+) [hydron]: CHEBI:15378; formula H, charge 1; SMILES [H+]
Right side:
- epoxybetaenone: CHEBI:145069; formula C21H34O3, charge 0; SMILES CC[C@@H](C)[C@H]1[C@]2(C)O[C@@H]2[C@H]2C[C@@H](C)C[C@@H](C)[C@@H]2[C@@]1(C)/C(O)=C/C=O
- NADP(+) [NADP(3−)]: CHEBI:58349; formula C21H25N7O17P3, charge -3; SMILES NC(=O)c1ccc[n+]([C@@H]2O[C@H](COP(=O)([O-])OP(=O)([O-])OC[C@H]3O[C@@H](n4cnc5c(N)ncnc54)[C@H](OP(=O)([O-])[O-])[C@@H]3O)[C@@H](O)[C@H]2O)c1
- H2O [water]: CHEBI:15377; formula H2O, charge 0; SMILES O
Reaction SMILES (left to right): [H][C@]12[C@H](C)C[C@H](C)C[C@]1([H])C=C(C)[C@H]([C@H](C)CC)[C@]2(C)C(=O)/C=C\O.NC(=O)C1=CN([C@@H]2O[C@H](COP(=O)([O-])OP(=O)([O-])OC[C@H]3O[C@@H](N4C=NC5=C4N=CN=C5N)[C@H](OP(=O)([O-])[O-])[C@@H]3O)[C@@H](O)[C@H]2O)C=CC1.O=O.[H+]>>[H]C(=O)/C=C(\O)[C@@]1(C)[C@@H]([C@H](C)CC)[C@]2(C)O[C@@H]2[C@@]2([H])C[C@@H](C)C[C@@H](C)[C@]12[H].NC(=O)C1=CC=C[N+]([C@@H]2O[C@H](COP(=O)([O-])OP(=O)([O-])OC[C@H]3O[C@@H](N4C=NC5=C4N=CN=C5N)[C@H](OP(=O)([O-])[O-])[C@@H]3O)[C@@H](O)[C@H]2O)=C1.[H]O[H]
Status: approved, chemically balanced.

Enzymes curated in Swiss-Prot (2 proteins, 2 organisms):
- Neocamarosporium betae (Beet black rot fungus) (Pleospora betae): bet2, Cytochrome P450 monooxygenase bet2 (A0A0C6DUU3; physiological direction left-to-right; experimental; PMID:25530455)
- Parastagonospora nodorum (strain SN15 / ATCC MYA-4574 / FGSC 10173) (Glume blotch fungus) (Phaeosphaeria nodorum): sthF, Cytochrome P450 monooxygenase sthF (Q0UK49; physiological direction left-to-right; experimental; PMID:31553484)

Literature: PMID:31553484, PMID:25530455
